Pathway figure: Activation of focal adhesion complexes in tumors promoting anoikis resistance
Paper: Mechanisms Involved in Focal Adhesion Signaling Regulating Tumor Anoikis Resistance. Bin Liu, et al. Cancer Sci. 2025 Oct;116(10). PMC12485891, F1

Caption: Schematic representation of activation of focal adhesion complexes in tumors promoting anoikis resistance. When integrins on the surface of cancer cells are detached from the ECM, they activate focal adhesion complexes, which in turn promote downstream survival signaling pathways and resist anoikis
